OptFlux repository model iFF708: Starch and sucrose metabolism
Organism: an organism that the file does not name
7 reactions.

1. 1,3-beta-D-glucan-UDP glucosyltransferase (FKS1)
   UDP-glucose => UDP + 1,3-beta-D-glucan  (cytosol)

2. Glucan 1,3-beta-glucosidase (BGL2)
   1,3-beta-D-glucan => alpha-D-glucose  (cytosol)

3. Glucan 1,3-beta-glucosidase (SPR1)
   1,3-beta-D-glucan => alpha-D-glucose  (cytosol)

4. Glucan 1,3-beta-glucosidase 2 (EXG2)
   1,3-beta-D-glucan => alpha-D-glucose  (cytosol)

5. Glucan 1,3-beta-glucosidase I/II (EXG1)
   1,3-beta-D-glucan => alpha-D-glucose  (cytosol)

6. 1,3-beta-glucan synthase component FKS3 (FKS3)
   UDP-glucose => UDP + 1,3-beta-D-glucan  (cytosol)

7. 1,3-beta-glucan synthase component GSC2 (GSC2)
   UDP-glucose => UDP + 1,3-beta-D-glucan  (cytosol)